Pathway figure: Predicted biosynthetic pathway for Gamma-coniceine in plants and proposed biosynthetic pathway for koreenceine B in P
Paper: Bacterial Analogs of Plant Tetrahydropyridine Alkaloids Mediate Microbial Interactions in a Rhizosphere Model System. Gabriel L. Lozano, et al. Appl Environ Microbiol. 2019 May 15;85(10):e03058-18. PMC6498172, F4
Text mining of the figure suggests these Homo sapiens genes: NDUFAB1

Caption: Predicted biosynthetic pathway for γ-coniceine in plants and proposed biosynthetic pathway for koreenceine B in P. koreensis. Similar functions are color coded to highlight the similarity between the plant pathway and the koreenceine biosynthetic locus.
